TSSK4 (Homo sapiens): relations recorded in HumanCyc
The pairs below are inferred automatically from reactions and complexes. Any citations are for those, not for the pair itself.

TSSK4 catalyses a step that follows the step catalysed by OGA [PMID 11788610].